Paqr7, progestin and adipoQ receptor family member VII (Rattus norvegicus)

Lipid-related gene in the LIPID MAPS Proteome Database (LMP013362). Gene ID 313615. UniProt Q4PU88.

Alternate names: membrane progestin receptor alpha;
Map Location: 5q36
GO function: steroid binding (IBA); steroid hormone receptor activity (IBA)
GO process: response to steroid hormone (IBA); steroid hormone mediated signaling pathway (IBA)
GO component: integral component of membrane (IEA); plasma membrane (IBA)
Domains: AdipoR/Haemolysin-III-related